Data on one enzyme class from the literature (BRENDA)
Reaction: 4-hydroxybenzaldehyde + NADP+ + H2O = 4-hydroxybenzoate + NADPH + 2 H+

Natural substrates and products:
- 4-hydroxybenzaldehyde + NAD+ + H2O -> 4-hydroxybenzoate + NADH + H+; Pseudomonas putida, Pseudomonas putida EM2839 [Miller Jr 1999]
- 4-hydroxybenzaldehyde + NADP+ + H2O -> 4-hydroxybenzoate + NADPH + H+ (involved in the degradation pathway of p-cresol); Pseudomonas putida [Cronin 1999]
- 4-hydroxybenzaldehyde + NADP+ + H2O -> 4-hydroxybenzoate + NADPH + H+ (involved in the degradation pathway of toluene); Pseudomonas mendocina, Pseudomonas mendocina KR1 [Whited 1991]
- 4-hydroxybenzaldehyde + NADP+ + H2O -> 4-hydroxybenzoic acid + NADPH + H+; Pseudomonas putida, Pseudomonas putida NCIMB 9866 [Chen 2014]

Substrates and products:
- 4-hydroxy-3-methylbenzaldehyde + NAD+ + H2O -> 4-hydroxy-3-methylbenzoic acid + NADH + H+ (low activity with NAD+ as cosubstrate); Pseudomonas putida, Pseudomonas putida NCIMB 9866 [Chen 2014]
- 4-hydroxy-3-methylbenzaldehyde + NADP+ + H2O -> 4-hydroxy-3-methylbenzoic acid + NADPH + H+; Pseudomonas putida, Pseudomonas putida NCIMB 9866 [Chen 2014]
- 4-hydroxybenzaldehyde + NAD+ + H2O -> 4-hydroxybenzoic acid + NADH + H+ (low activity with NAD+ as cosubstrate); Pseudomonas putida, Pseudomonas putida NCIMB 9866 [Chen 2014]

Cofactors:
- NAD+ (dependent on); Pseudomonas putida [Miller Jr 1999]
- NADP+; Pseudomonas mendocina [Whited 1991]
- NADP+ (4fold greater oxidation than with NAD+); Pseudomonas putida [Cronin 1999]
- NADP+ (dependent on); Pseudomonas putida [Chen 2014]

KM:
- 0.00357 mM for 4-hydroxybenzaldehyde (with NADP+ as cosubstrate, at pH 8.0 and 30°C); Pseudomonas putida [Chen 2014]
- 0.00636 mM for 4-hydroxy-3-methylbenzaldehyde (with NADP+ as cosubstrate, at pH 8.0 and 30°C); Pseudomonas putida [Chen 2014]
- 0.01311 mM for 4-hydroxybenzaldehyde (with NAD+ as cosubstrate, at pH 8.0 and 30°C); Pseudomonas putida [Chen 2014]
- 0.02055 mM for 4-hydroxy-3-methylbenzaldehyde (with NAD+ as cosubstrate, at pH 8.0 and 30°C); Pseudomonas putida [Chen 2014]

kcat:
- 0.0017 s-1 for 4-hydroxy-3-methylbenzaldehyde (with NAD+ as cosubstrate, at pH 8.0 and 30°C); Pseudomonas putida [Chen 2014]
- 0.0017 s-1 for 4-hydroxybenzaldehyde (with NAD+ as cosubstrate, at pH 8.0 and 30°C); Pseudomonas putida [Chen 2014]
- 0.071 s-1 for 4-hydroxy-3-methylbenzaldehyde (with NADP+ as cosubstrate, at pH 8.0 and 30°C); Pseudomonas putida [Chen 2014]
- 0.26 s-1 for 4-hydroxybenzaldehyde (with NADP+ as cosubstrate, at pH 8.0 and 30°C); Pseudomonas putida [Chen 2014]

kcat/KM:
- 0.083 mM-1 s-1 for 4-hydroxy-3-methylbenzaldehyde (with NAD+ as cosubstrate, at pH 8.0 and 30°C); Pseudomonas putida [Chen 2014]
- 0.13 mM-1 s-1 for 4-hydroxybenzaldehyde (with NAD+ as cosubstrate, at pH 8.0 and 30°C); Pseudomonas putida [Chen 2014]
- 11.16 mM-1 s-1 for 4-hydroxy-3-methylbenzaldehyde (with NADP+ as cosubstrate, at pH 8.0 and 30°C); Pseudomonas putida [Chen 2014]
- 72.83 mM-1 s-1 for 4-hydroxybenzaldehyde (with NADP+ as cosubstrate, at pH 8.0 and 30°C); Pseudomonas putida [Chen 2014]

Specific activity:
- 0.17 µmol/min/mg; Pseudomonas mendocina [Whited 1991]

Source tissue:
- cell culture; Pseudomonas putida, Pseudomonas mendocina [Cronin 1999, Whited 1991]
- root high expression in normal hairy root, activity is 15fold lower in green hairy root; Daucus carota [Mukherjee 2016]

Cloning:
- expressed in Escherichia coli BL21(DE3) cells; Pseudomonas putida [Chen 2014]

Purification:
- Ni2+-NTA column chromatography; Pseudomonas putida [Chen 2014]
- partial; Pseudomonas mendocina [Whited 1991]

Enzyme: EC 1.2.1.96: 4-hydroxybenzaldehyde dehydrogenase (NADP+).
Class: Oxidoreductases > Acting on the aldehyde or oxo group of donors > With NAD+ or NADP+ as acceptor
Synonyms: p-hydroxybenzaldehyde dehydrogenase, PchA, PHBDD, PHBZ
BRENDA pathways: 4-hydroxymandelate degradation; aerobic toluene degradation
KEGG pathways: Aminobenzoate degradation; Microbial metabolism in diverse environments
MetaCyc pathways: 2,4-xylenol degradation to protocatechuate; 4-coumarate degradation (aerobic); 4-coumarate degradation (anaerobic); 4-hydroxybenzoate biosynthesis I (eukaryotes); 4-hydroxybenzoate biosynthesis IV (plants); 4-hydroxymandelate degradation; 4-methylphenol degradation to protocatechuate
Protein:
- Pseudomonas mendocina, Pseudomonas mendocina KR1, Pseudomonas putida, Pseudomonas putida EM2839, Daucus carota [Whited 1991, Miller Jr 1999, Mukherjee 2016]
- strains NCIMB 9866 and 9869; Pseudomonas putida [Cronin 1999]
- pchA (Q59702); Pseudomonas putida, Pseudomonas putida NCIMB 9866 [Chen 2014]
Names used:
- p-hydroxybenzaldehyde dehydrogenase; Pseudomonas putida [Chen 2014, Miller Jr 1999]
- PchA; Pseudomonas putida [Chen 2014]
- PHBDD; Pseudomonas putida [Chen 2014]
- PHBZ; Pseudomonas putida [Miller Jr 1999]

References:
[Cronin 1999] Cronin, C.N.; Kim, J.; Fuller, J.H.; Zhang, X.; McIntire, W.S. Organization and sequences of p-hydroxybenzaldehyde dehydrogenase and other plasmid-encoded genes for early enzymes of the p-cresol degradative pathway in Pseudomonas putida NCIMB 9866 and 9869 (1999), DNA Seq., 10, 7-17.
[Whited 1991] Whited, G.M.; Gibson, D.T.; J. Bacteriol. 173, 3017-3020 (1991) Separation and partial characterization of the enzymes of the toluene-4-monooxygenase catabolic pathway in Pseudomonas mendocina KR1
[Chen 2014] Chen, Y.F.; Chao, H.; Zhou, N.Y. The catabolism of 2,4-xylenol and p-cresol share the enzymes for the oxidation of para-methyl group in Pseudomonas putida NCIMB 9866 (2014), Appl. Microbiol. Biotechnol., 98, 1349-1356.
[Miller Jr 1999] Miller Jr, E.S.; Peretti, S.W. Bioconversion of toluene to p-hydroxybenzoate via the construction and characterization of a recombinant Pseudomonas putida (1999), Green Chem., 1, 143-152.
[Mukherjee 2016] Mukherjee, C.; Samanta, T.; Mitra, A. Redirection of metabolite biosynthesis from hydroxybenzoates to volatile terpenoids in green hairy roots of Daucus carota (2016), Planta, 243, 305-320.